Events in order:
1. Molecular initiating event: Thyroperoxidase, Inhibition [molecular level]
2. Key event: Thyroid hormone synthesis, Decreased [cellular level]
3. Key event: Decrease, Serum thyroid hormone (T4/T3) [tissue level]
4. Key event: Brain thyroid hormone (T4/T3) decreased [organ level]
5. Key event: Altered, Thyroid hormone-dependent gene expression [molecular level]
6. Key event: Abnormal, neuroblast migration [cellular level]
7. Adverse outcome: Periventricular heterotopia formation [individual level]
8. Adverse outcome: Increase, seizure [individual level]

Sex: Mixed (high)

Name: Thyroid peroxidase (TPO) inhibition leads to periventricular heterotopia formation in the developing rat brain
Adverse outcome pathway 402, AOP-Wiki. Short name: TPO inhibition, thyroid, heterotopia, developmental neurotoxicity

Abstract:
This putative adverse outcome pathway (AOP) describes the relationship between inhibition of the enzyme thyroid peroxidase (TPO) and periventricular heterotopia formation in the developing rat brain. Periventricular heterotopia is characterized as ectopic neurons that collect near the lateral ventricles of the posterior forebrain, and is a neurodevelopmental defect that can be found in humans and other animals. Previous peer-reviewed work has shown that pregnant and lactating rats exposed to a thyroid peroxidase (TPO) inhibitor have reduced serum thyroid hormone concentrations, and their offspring later exhibit a permanent periventricular heterotopia. Additionally, functional studies have shown these affected offspring display an increased seizure incidence, and epilepsy is closely correlated to heterotopia in patients. This AOP describes how TPO inhibition during development leads to periventricular heterotopia and seizures in the rat. Data contributing to this AOP is mainly derived from experimental data, including dose response studies utilizing the pharmaceutical 6-propylthiouracil (PTU), a TPO inhibiting chemical.

Evidence for chemical initiation (Thyroperoxidase, Inhibition):
There is a wealth of information on the inhibition of TPO by drugs such as MMI and PTU, as well as environmental xenobiotics. In the landmark paper on TH system disruption by environmental chemicals, Brucker-Davis (1998) identified environmental chemicals that depressed TH synthesis by inhibiting TPO. Hurley (1998) listed TPO as a major target for thyroid tumor inducing pesticides. More recent work has tested over 1000 chemicals using a high-throughput screening assay (Paul-Friedman et al., 2016).

Quantitative considerations:
Currently, there are quantitative models and/or extrapolations for the early KERs from TPO inhibition to serum thyroid hormone concentrations during mammalian development (Hassan et al., 2017), but few for the later KERs (Hassan et al., 2017; O'Shaughnessy et al. 2018a). Importantly, there are no studies that describe how serum thyroid hormone concentrations during the perinatal period in rats (postnatal day 0 (PN0) to PN6) relates to heterotopia formation. This is an important data gap as thyroid hormone reductions in rat pups during the perinatal period is both sufficient and necessary to induce this adverse outcome (O'Shaughnessy et al. 2019). For the rest of the KERs in this AOP, there is a varying amount of data from dose-response studies that demonstrate increasing impact with increasing chemical dose for all the KEs, and the direct and indirect KERs (O'Shaughnessy et al., 2018b). At present, the overall quantitative understanding of the AOP is insufficient to directly predict what degree of serum thyroxine (T4) reduction in rat pups would result in periventricular heterotopia formation without further study.

References:
Akhlaghi, A., Zamiri, M. J., Zare Shahneh, A., Jafari Ahangari, Y., Nejati Javaremi, A., Rahimi Mianji, G., Mollasalehi, M. R., Shojaie, H., Akhlaghi, A. A., Deldar, H., et al. (2012). Maternal hyperthyroidism is associated with a decreased incidence of cold-induced ascites in broiler chickens. Poultry science 91(5), 1165-72.
Andersen, S. L., Andersen, S., Liew, Z., Vestergaard, P., and Olsen, J. (2018). Maternal Thyroid Function in Early Pregnancy and Neuropsychological Performance of the Child at 5 Years of Age. The Journal of clinical endocrinology and metabolism 103(2), 660-670.
Berbel, P., Navarro, D., Auso, E., Varea, E., Rodriguez, A. E., Ballesta, J. J., Salinas, M., Flores, E., Faura, C. C., and de Escobar, G. M. (2010). Role of late maternal thyroid hormones in cerebral cortex development: an experimental model for human prematurity. Cerebral cortex 20(6), 1462-75.
Chang, K., and Shin, J. I. (2014). Association of gestational maternal hypothyroxinemia and increased autism risk: the role of brain-derived neurotrophic factor. Annals of neurology 75(6), 971.
Dainat, J., Saleh, L., Bressot, C., Marger, L., Bacou, F., and Vigneron, P. (1991). Effects of thyroid state alterations in ovo on the plasma levels of thyroid hormones and on the populations of fibers in the plantaris muscle of male and female chickens. Reprod Nutr Dev 31(6), 703-16.
Dobbing, J., and Sands, J. (1979). Comparative aspects of the brain growth spurt. Early human development 3(1), 79-83.
Gilbert, M. E., Goodman, J. H., Gomez, J., Johnstone, A. F., and Ramos, R. L. (2016a). Adult hippocampal neurogenesis is impaired by transient and moderate developmental thyroid hormone disruption. Neurotoxicology 59, 9-21.
Gilbert, M. E., Sanchez-Huerta, K., and Wood, C. (2016b). Mild Thyroid Hormone Insufficiency During Development Compromises Activity-Dependent Neuroplasticity in the Hippocampus of Adult Male Rats. Endocrinology 157(2), 774-87.
Gilbert, M. E., and Sui, L. (2006). Dose-dependent reductions in spatial learning and synaptic function in the dentate gyrus of adult rats following developmental thyroid hormone insufficiency. Brain research 1069(1), 10-22.
Hassan, I., El-Masri, H., Kosian, P. A., Ford, J., Degitz, S. J., and Gilbert, M. E. (2017). Neurodevelopment and Thyroid Hormone Synthesis Inhibition in the Rat: Quantitative Understanding Within the Adverse Outcome Pathway Framework. Toxicological sciences : an official journal of the Society of Toxicology 160(1), 57-73.
Hornung, M. W., Kosian, P. A., Haselman, J. T., Korte, J. J., Challis, K., Macherla, C., Nevalainen, E., and Degitz, S. J. (2015). In Vitro, Ex Vivo, and In Vivo Determination of Thyroid Hormone Modulating Activity of Benzothiazoles. Toxicological sciences : an official journal of the Society of Toxicology 146(2), 254-64.
Lavado-Autric, R., Auso, E., Garcia-Velasco, J. V., Arufe Mdel, C., Escobar del Rey, F., Berbel, P., and Morreale de Escobar, G. (2003). Early maternal hypothyroxinemia alters histogenesis and cerebral cortex cytoarchitecture of the progeny. The Journal of clinical investigation 111(7), 1073-82.
Martinez-Galan, J. R., Escobar del Rey, F., Morreale de Escobar, G., Santacana, M., and Ruiz-Marcos, A. (2004). Hypothyroidism alters the development of radial glial cells in the term fetal and postnatal neocortex of the rat. Brain research. Developmental brain research 153(1), 109-14.
Martinez-Galan, J. R., Pedraza, P., Santacana, M., Escobar del Ray, F., Morreale de Escobar, G., and Ruiz-Marcos, A. (1997). Early effects of iodine deficiency on radial glial cells of the hippocampus of the rat fetus. A model of neurological cretinism. The Journal of clinical investigation 99(11), 2701-9.
Matsumoto, N., Hoshiba, Y., Morita, K., Uda, N., Hirota, M., Minamikawa, M., Ebisu, H., Shinmyo, Y., and Kawasaki, H. (2017). Pathophysiological analyses of periventricular nodular heterotopia using gyrencephalic mammals. Human molecular genetics 26(6), 1173-1181.
Morreale de Escobar, G., and Escobar del Rey, F. (1999). Maternal thyroid deficiency during pregnancy and subsequent neuropsychological development of the child. The New England journal of medicine 341(26), 2015-6; author reply 2017.
Nelson, K. R., Schroeder, A. L., Ankley, G. T., Blackwell, B. R., Blanksma, C., Degitz, S. J., Flynn, K. M., Jensen, K. M., Johnson, R. D., Kahl, M. D., et al. (2016). Impaired anterior swim bladder inflation following exposure to the thyroid peroxidase inhibitor 2-mercaptobenzothiazole part I: Fathead minnow. Aquat Toxicol 173, 192-203.
O'Shaughnessy, K. L., Kosian, P. A., Ford, J. L., Oshiro, W. M., Degitz, S. J., and Gilbert, M. E. (2018a). Developmental Thyroid Hormone Insufficiency Induces a Cortical Brain Malformation and Learning Impairments: A Cross-Fostering Study. Toxicological sciences : an official journal of the Society of Toxicology 163(1), 101-115.
O'Shaughnessy, K. L., Thomas, S. E., Spring, S. R., Ford, J. L., Ford, R. L., and Gilbert, M. E. (2019). A transient window of hypothyroidism alters neural progenitor cells and results in abnormal brain development. Sci Rep 9(1), 4662.
O'Shaughnessy, K. L., Wood, C., Ford, R. L., Kosian, P. A., Hotchkiss, M. G., Degitz, S. J., and Gilbert, M. E. (2018b). Thyroid hormone disruption in the fetal and neonatal rat: Predictive hormone measures and bioindicators of hormone action in the developing cortex. Toxicological sciences : an official journal of the Society of Toxicology doi: 10.1093/toxsci/kfy190.
Pathak, A., Sinha, R. A., Mohan, V., Mitra, K., and Godbole, M. M. (2011). Maternal thyroid hormone before the onset of fetal thyroid function regulates reelin and downstream signaling cascade affecting neocortical neuronal migration. Cerebral cortex 21(1), 11-21.
Paul, K. B., Hedge, J. M., Rotroff, D. M., Hornung, M. W., Crofton, K. M., and Simmons, S. O. (2014). Development of a thyroperoxidase inhibition assay for high-throughput screening. Chemical research in toxicology 27(3), 387-99.
Phoenix, T. N., and Temple, S. (2010). Spred1, a negative regulator of Ras-MAPK-ERK, is enriched in CNS germinal zones, dampens NSC proliferation, and maintains ventricular zone structure. Genes & development 24(1), 45-56.
Rami, A., and Rabie, A. (1988). Effect of thyroid deficiency on the development of glia in the hippocampal formation of the rat: an immunocytochemical study. Glia 1(5), 337-45.
Salas-Lucia, F., Pacheco-Torres, J., Gonzalez-Granero, S., Garcia-Verdugo, J. M., and Berbel, P. (2020). Transient Hypothyroidism During Lactation Alters the Development of the Corpus Callosum in Rats. An in vivo Magnetic Resonance Image and Electron Microscopy Study. Front Neuroanat 14, 33.
Samadi, A., Skocic, J., and Rovet, J. F. (2015). Children born to women treated for hypothyroidism during pregnancy show abnormal corpus callosum development. Thyroid : official journal of the American Thyroid Association 25(5), 494-502.
Santi, M. R., and Golden, J. A. (2001). Periventricular heterotopia may result from radial glial fiber disruption. Journal of neuropathology and experimental neurology 60(9), 856-62.
Schmid, M. T., Weinandy, F., Wilsch-Brauninger, M., Huttner, W. B., Cappello, S., and Gotz, M. (2014). The role of alpha-E-catenin in cerebral cortex development: radial glia specific effect on neuronal migration. Frontiers in cellular neuroscience 8, 215.
Spann, M. N., Cheslack-Postava, K., and Brown, A. S. (2019). The association of serologically documented maternal thyroid conditions during pregnancy with bipolar disorder in offspring. Bipolar disorders doi: 10.1111/bdi.12879.
Stinckens, E., Vergauwen, L., Schroeder, A. L., Maho, W., Blackwell, B. R., Witters, H., Blust, R., Ankley, G. T., Covaci, A., Villeneuve, D. L., et al. (2016). Impaired anterior swim bladder inflation following exposure to the thyroid peroxidase inhibitor 2-mercaptobenzothiazole part II: Zebrafish. Aquat Toxicol 173, 204-217.
Thienpont, B., Barata, C., and Raldua, D. (2013). Modeling mixtures of thyroid gland function disruptors in a vertebrate alternative model, the zebrafish eleutheroembryo. Toxicology and applied pharmacology 269(2), 169-75.
Tietge, J. E., Butterworth, B. C., Haselman, J. T., Holcombe, G. W., Hornung, M. W., Korte, J. J., Kosian, P. A., Wolfe, M., and Degitz, S. J. (2010). Early temporal effects of three thyroid hormone synthesis inhibitors in Xenopus laevis. Aquat Toxicol 98(1), 44-50.
West, J. R. (1987). Fetal alcohol-induced brain damage and the problem of determining temporal vulnerability: a review. Alcohol Drug Res 7(5-6), 423-41.
Williams, F., Watson, J., Ogston, S., Hume, R., Willatts, P., Visser, T., and Scottish Preterm Thyroid, G. (2012). Mild maternal thyroid dysfunction at delivery of infants born </=34 weeks and neurodevelopmental outcome at 5.5 years. The Journal of clinical endocrinology and metabolism 97(6), 1977-85.
Yamamoto, H., Mandai, K., Konno, D., Maruo, T., Matsuzaki, F., and Takai, Y. (2015). Impairment of radial glial scaffold-dependent neuronal migration and formation of double cortex by genetic ablation of afadin. Brain research 1620, 139-52.